Pathway figure: Schematic illustration depicting the involvement of circHomer1 in the modulation of cocaine-induced behavioral and synaptic responses in the PrL
Paper: Prefrontal circHomer1 regulates synaptic and behavioral adaptations induced by cocaine. Yun Chen, et al. Mol Psychiatry. 2025 Nov 8;31(3). PMC12916321, F7

Caption: The circHomer1 is found to be widely distributed in neurons under physiological conditions (left). However, repeated cocaine exposure has been found to significantly impact the expression of circHomer1 by activating the D1R pathway, which results in an intensification of hyper-rewarding behavior, as well as a reduction in mushroom spines and excitatory synaptic transmission in the PrL (middle). Importantly, the overexpression of circHomer1 levels suppressed the rewarding effects and the hypoactivity of excitatory neurons induced by cocaine in the PrL (right)
